MIBiG BGC0000830: violacein

Organism: uncultured bacterium (NCBI taxon 77133)
Biosynthetic class: other, aminocoumarin
Locus: AF367409.1
Annotation: completeness complete, quality questionable.

Compounds
violacein: C20H13N3O3, 343.0957 Da; moieties Indole group; SMILES OC1=CC2=C(NC=C2C2=CC(C(=O)N2)=C2C(=O)NC3=C2C=CC=C3)C=C1; bioactivity: cytotoxic; database ids npatlas:NPA015879, pubchem:9928039

Genes, in cluster order
vioA (AAM21200.1; 434 aa, + strand): vioA. predicted role: biosynthetic, additional; domains DAO
vioB (AAM21201.1; 1005 aa, + strand): vioB. predicted role: biosynthetic; domains indsynth
vioC (AAM21202.1; 429 aa, + strand): vioC. predicted role: biosynthetic, additional; domains Trp_halogenase, Pyr_redox_2, DAO
vioD (AAM21203.1; 372 aa, + strand): vioD

Operon: vioA, vioC, vioD, vioB

References: PMID 11418029